KEGG pathway analysis., The integrated pathway showing the interactions of differentially expressed proteins in apoptotic and survival pathways
Comparative Proteomic Analysis of Advanced Ovarian Cancer Tissue to Identify Potential Biomarkers of Responders and Nonresponders to First-Line Chemotherapy of Carboplatin and Paclitaxel. Urmila Sehrawat, et al. Biomark Cancer. 2016;8:43-56. PMC4795487, F5

KEGG pathway analysis., The integrated pathway showing the interactions of differentially expressed proteins in apoptotic and survival pathways. Apoptotic and survival pathway proteins are boxed in green color. The over expressed proteins in responders are boxed in pink color and the overexpressed proteins in nonresponders are boxed in light blue color. Bold lines indicate interaction, dotted lines indicate reaction series, and lines ending with vertical bars indicate inhibition.

Possible Homo sapiens genes, matched automatically to the figure's text: FADD, CASP3, TRADD, CASP7, TRAF2, BID, CASP9, BED, IL3, ATM, BAD, CASP12
Possible Mus musculus genes, matched automatically to the figure's text: Fadd, Casp3, Tradd, Casp7, Traf2, Bid, Casp9, Bel, Il3, Atm, Bad, Casp12
